Curated chemical-gene interactions, Comparative Toxicogenomics Database
Organism: Rattus

The compound results in increased expression of mRNA:
- ABCB11, NR0B2 (PMID 12525500)

Compound: guggulu extract (MeSH C018562)
